TXNRD2 (thioredoxin reductase 2)
Signalling relations curated in SPIKE. Organism: Homo sapiens.

- Interacts with: PSMC3 (IP) [PMID 16713569]